Relations of Homo sapiens CCL1 in Comparative Toxicogenomics Database, through Pathway Commons
This database curates links between chemicals and genes. Its gene-to-gene pairs are inferred by rule, often only because both genes are linked to the same chemical, so the cited papers may not show a direct effect.

CCL1 has its expression controlled by AHR [PMID 17900530]; CYP1A1 [PMID 17900530]; TNF.
CCL1 has its state changed by CXCL8 [PMID 16679317, 28238931]; HSPA1A [PMID 16679317, 31730894].
CCL1 is affected by (-)-demecolcine [PMID 23649840]; 2,3,7,8-tetrachlorodibenzodioxine [PMID 16120747, 16443690, 16679317, 17900530, 18089838, 18495758 and 1 more]; Arsenic [PMID 19962721]; Arsenic Trioxide [PMID 19828696]; CGP 52608 [PMID 28238834]; Dasatinib [PMID 17962511]; KN-93 [PMID 18089838]; Resveratrol [PMID 16679317]; S-(1,2-dichlorovinyl)-L-cysteine [PMID 35811015]; Vincristine [PMID 23649840]; Zinc deficiency [PMID 16979875]; all-trans-retinoic acid [PMID 19828696]; alpha-naphthoflavone [PMID 16679317]; benzo[a]pyrene [PMID 16679317, 20064835, 26001963, 27901495]; bis(2-chloroethyl) sulfide [PMID 33491125]; cannabidiol [PMID 31250491]; cannabinoid [PMID 31250491]; cholesterol [PMID 26296894]; clozapine [PMID 17346280]; fluoride salt [PMID 19962721]; indole-3-methanol [PMID 27783115]; lipopolysaccharide [PMID 27783115, 35811015]; malathion [PMID 37047231]; nickel dichloride [PMID 18437699, 23090859]; nickel sulfate [PMID 11145678].
CCL1 is affected by phorbol 13-acetate 12-myristate [PMID 16979875]; poly(I:C) [PMID 27783115]; titanium dioxide [PMID 19695317, 20005940].
CCL1 is in a complex with AHR; RELB; RORA.